Organism: Homo sapiens
Source: scConnect, family

Members (7):
- BRD1, BRD2, BRD3, BRD4, BRD7, BRD8, BRD9

Category: Bromodomain kinase (BRDK) family